DLX5 (distal-less homeobox 5)
Signalling relations curated in SPIKE. Organism: Homo sapiens.

- Upstream: SIX1 inhibits (-) DLX5 by transcription regulation [Ozaki 2004, PMID 14695375]
- Upstream: WNT1 activates (+) DLX5 [Jayasena 2008, PMID 18495817]
- Interacts with: MAGED1 (IP) [PMID 16713569]; SPEN (IP) [PMID 16713569]; MSX2 (IP) [PMID 16189514]